MNXR119930: reaction in the MetaNetX namespace

Reaction: 2-(glutathion-S-yl)-2-carboxypropane + H2O = gamma-L-glutamyl-(S)-2-carboxypropyl-L-cysteine + glycine
Mass and charge balanced.
Compounds:
- 2-(glutathion-S-yl)-2-carboxypropane (MNXM125858; metacycM:CPD-17439), C14H21N3O8S, charge -2, SMILES CC(CSC[C@H](NC(=O)CC[C@H]([NH3+])C(=O)[O-])C(=O)NCC(=O)[O-])C(=O)[O-]
- H2O (WATER; mnx:WATER), H2O, charge 0, SMILES [H]O[H]
- gamma-L-glutamyl-(S)-2-carboxypropyl-L-cysteine (MNXM148251; metacycM:CPD-17438), C12H18N2O7S, charge -2, SMILES CC(CSC[C@H](NC(=O)CC[C@H]([NH3+])C(=O)[O-])C(=O)[O-])C(=O)[O-]
- glycine (MNXM29; chebi:57305), C2H5NO2, charge 0, SMILES [NH3+]CC(=O)[O-]
EC numbers: 3.4.16

The same reaction in each source database:
- MetaCyc RXN-16192: 2-(glutathion-S-yl)-2-carboxypropane + H2O => gamma-L-glutamyl-(S)-2-carboxypropyl-L-cysteine + glycine
- ModelSEED rxn47756: H2O + 2-(glutathion-S-yl)-2-carboxypropane = Glycine + gamma-L-glutamyl-(S)-2-carboxypropyl-L-cysteine
